Carvedilol
Canis lupus familiaris, Comparative Toxicogenomics Database, MeSH D000077261

Carvedilol results in decreased expression of:
- FAS, FASLG (PMID 12875697)

Carvedilol results in decreased activity of protein:
- CASP3 (PMID 12875697)

Carvedilol results in increased activity of protein:
- NT5E (PMID 15148268)

Interactions in context:
- Carvedilol results in decreased oxidation of and results in increased stability of RYR2 protein (PMID 17448375)

Effects on cell and tissue processes:
- Carvedilol results in decreased apoptotic process, in Heart Ventricles, Myocytes, Cardiac (PMID 12875697)
- Carvedilol results in decreased regulation of blood pressure, in Cardiovascular System (PMID 2856703)
- Carvedilol results in decreased response to oxidative stress, in Heart Ventricles, Myocytes, Cardiac (PMID 12875697)
- Carvedilol results in increased vasodilation, in Arteries (PMID 2856703)
